Inositol phosphorylceramide, ceramide-2 (24C), yeast-specific (cpd15245) in ModelSEED biochemistry

formula C48H95NO12P, charge -1, mass 908.0

BiGG ipc224_SC

Formed in:
- 0.01 1-Phosphatidyl-myo-inositol + Ceramide-2 Phytosphingosine:n-C24:0) <=> 0.01 1,2-Diacylglycerol, yeast-specific + 0.01 Inositol phosphorylceramide, ceramide-2 (24C), yeast-specific (rxn09597)
Consumed in:
- GDP-mannose + 0.01 Inositol phosphorylceramide, ceramide-2 (24C), yeast-specific <=> GDP + H+ + 0.01 mannose-inositol phosphorylceramide, ceramide-2 (24C), yeast-specific (rxn09585)
- H2O + 0.01 Inositol phosphorylceramide, ceramide-2 (24C), yeast-specific <=> H+ + Inositol 1-phosphate + Ceramide-2 Phytosphingosine:n-C24:0) (rxn13328)